MNXR187042: reaction in the MetaNetX namespace

Reaction: FADH2 + a 2,3-dehydro-decanoyl-HmqF = FAD + Decanoyl-ACP
Not balanced or not checked.
Compounds:
- FADH2 (MNXM1105762; chebi:58307), C27H33N9O15P2, charge -2, SMILES CC1=CC2=C(C=C1C)N(C[C@H](O)[C@H](O)[C@H](O)COP(=O)([O-])OP(=O)([O-])OC[C@H]1O[C@@H](N3C=NC4=C3N=CN=C4N)[C@H](O)[C@@H]1O)C1=C(N2)C(=O)NC(=O)N1
- a 2,3-dehydro-decanoyl-HmqF (MNXM97675; metacycM:23-dehydro-decanoyl-HmqF-Proteins), C10H17OS*, charge 0, SMILES [*]SC(=O)C/C=C/CCCCCC
- FAD (MNXM1364149; chebi:57692), C27H33N9O15P2, charge 0, SMILES CC1=CC2=C(C=C1C)N(C[C@H](O)[C@H](O)[C@H](O)COP(=O)(O)OP(=O)(O)OC[C@H]1O[C@@H](N3C=NC4=C3N=CN=C4N)[C@H](O)[C@@H]1O)C1=NC(=O)NC(=O)C1=N2
- Decanoyl-ACP (MNXM728618; seedM:cpd11474)

The same reaction in each source database:
- ModelSEED rxn46737: FAD + H+ + Decanoyl-ACP = FADH2 + 23-dehydro-decanoyl-HmqF-Proteins
